Regulon: SAH_riboswitch regulon
Species: Pseudomonas aeruginosa PAO1
Database: RegPrecise 3
Biological process: Methionine metabolism
Effector: S-adenosylhomocysteine
Regulator family: RF01057
Regulog: SAH_riboswitch - Pseudomonadaceae
Regulator type: RNA regulatory element
Size: 3 genes in 1 operons
Method: comparative genomics reconstruction; positions are relative to the first gene's start codon

Regulated operons:
- ahcY-PA0431-metF. Element: CCGTTCGAGGGGCGC... at -128 (score 38). Genes: ahcY (PA0432): Adenosylhomocysteinase (EC 3.3.1.1); PA0431: Guanosine polyphosphate pyrophosphohydrolases/synthetases; metF (PA0430): 5,10-methylenetetrahydrofolate reductase (EC 1.5.1.20).
